Text mining of the figure suggests these Homo sapiens genes: EIF4B, USP7, MDM2, TSC2, TBK1, IRF7

Caption: ORF45 interactions with host signaling pathways. (A) ORF45 sustains activation of the extracellular regulated kinase (ERK) p90 ribosomal s6 kinase (RSK) MAP kinase pathway by binding to the ERK/RSK complex and preventing their dephosphorylation. ORF45 also acts as a SUMO ligase and SUMOylates RSK to promote its kinase activity, which is essential for the phosphorylation of translation initiation complex factor eIF4B. RSK activity is also responsible for activation and nuclear accumulation of the c-Fos transcription factor, as well as recruitment of RNA polymerase II to promoters. RSK-mediated phosphorylation of the mTORC1 inhibitor, the tuberous sclerosis complex subunit TSC2, releases TSC2 inhibition to promote mTORC1 signaling during lytic infection. (B) ORF45 inhibits interferon regulator factor 7 (IRF7) activation and subsequent interferon stimulated gene expression by serving as an alternative phosphorylation substrate for upstream kinases TBK1 and IKKε (C) In the absence of external stimuli, p53 signaling is inhibited by E3 ubiquitin ligases MDM2/MDMX, which are stabilized by de-ubiquitinase USP7. Upon an appropriate external stimulus (e.g., DNA damage), p53 is released from MDM2/MDMX inhibition and stabilized by the binding of USP7, allowing p53 translocation to the nucleus and activation of downstream targets. ORF45 inhibits p53 signaling through (i) interaction and sequestration of p53 de-ubiquitinase USP7, which leads to p53 ubiquitylation and degradation and (ii) direct interaction and cytoplasmic sequestration of p53, which prevents p53 activation of its downstream transcriptional targets. (D) The hNLRP1 inflammasome is inhibited in steady state through interaction of auto-inhibitory domains in the Linker 1 region and the UPA component of the FIIND domain. ORF45 interaction with the Linker1 domain prevents this auto-inhibition leading to hNLRP1 C-terminal cleavage and inflammasome activation.
Paper: The ORF45 Protein of Kaposi’s Sarcoma-Associated Herpesvirus and Its Critical Role in the Viral Life Cycle. Natalie Atyeo, et al. Viruses. 2022 Sep;14(9):2010. PMC9506158, F3
Pathway figure: ORF45 Protein of Kaposi’s Sarcoma-Associated Herpesvirus and Its Critical Role in the Viral Life Cycle
